MNXR163754: UDP-alpha-D-glucose:2'-hydroxy-beta-oxodihydrochalcone C6/8-beta-D-glucosyltransferase

Reaction: UDP + H(+) + 3'-(beta-D-Glucopyranosyl)-2'-hydroxy-beta-oxodihydrochalcone = UDP-alpha-D-glucose + 1-(2-hydroxyphenyl)-3-phenylpropane-1,3-dione
Mass and charge balanced.
Compounds:
- UDP (MNXM1102128; chebi:58223), C9H11N2O12P2, charge -3, SMILES O=C1C=CN([C@@H]2O[C@H](COP(=O)([O-])OP(=O)([O-])[O-])[C@@H](O)[C@H]2O)C(=O)N1
- H(+) (MNXM1; mnx:PROTON), H, charge 1, SMILES [H+]
- 3'-(beta-D-Glucopyranosyl)-2'-hydroxy-beta-oxodihydrochalcone (MNXM814730; keggC:C22067), C21H22O8, charge 0, SMILES O=C(CC(=O)C1=C(O)C([C@@H]2O[C@H](CO)[C@@H](O)[C@H](O)[C@H]2O)=CC=C1)C1=CC=CC=C1
- UDP-alpha-D-glucose (MNXM1364019; chebi:58885), C15H22N2O17P2, charge -2, SMILES O=C1C=CN([C@@H]2O[C@H](COP(=O)([O-])OP(=O)([O-])O[C@H]3O[C@H](CO)[C@@H](O)[C@H](O)[C@H]3O)[C@@H](O)[C@H]2O)C(=O)N1
- 1-(2-hydroxyphenyl)-3-phenylpropane-1,3-dione (MNXM34195; chebi:113559), C15H12O3, charge 0, SMILES O=C(CC(=O)C1=CC=CC=C1O)C1=CC=CC=C1
EC numbers: 2.4.1.360 (2-hydroxyflavanone C-glucosyltransferase)

The same reaction in each source database:
- KEGG R12290 (UDP-alpha-D-glucose:2'-hydroxy-beta-oxodihydrochalcone C6/8-beta-D-glucosyltransferase): UDP-glucose + 2'-Hydroxy-beta-oxodihydrochalcone <=> UDP + 3'-(beta-D-Glucopyranosyl)-2'-hydroxy-beta-oxodihydrochalcone
